TRIM39 (tripartite motif containing 39)
Homo sapiens, UbiBrowser, known E3 ligase substrates

E3 family: RING

Substrates (2):
- MOAP1 (modulator of apoptosis 1): PMID 22199232
- TP53 (tumor protein p53): PMID 23213260
